Pathway figure: Potential of Ferroptosis-Targeting Therapies for Alzheimer’s Disease: From Mechanism to Transcriptomic Analysis
Paper: The Potential of Ferroptosis-Targeting Therapies for Alzheimer’s Disease: From Mechanism to Transcriptomic Analysis. Nad’a Majerníková, et al. Front Aging Neurosci. 2021;13:745046. PMC8721139, F1
Possible Homo sapiens genes, matched automatically to the figure's text: TF, STEAP3, NCOA4, SLC3A2, SLC7A11, LOX, NFE2L2, GPX4, VIT

Caption: Molecular mechanisms of ferroptotic cell death. Metabolic pathways such as iron metabolism (left), cysteine and glutathione metabolism (top right), and polyunsaturated fatty acid metabolism (bottom right) play an essential role in the ferroptotic pathway. Well established ferroptosis inducers and inhibitors and their mode of action are depicted in red and green respectively. BSO, Buthionine sulphoximine; DFO, Deferoxamine; DFP, Deferiprone; Fe2 +, Ferrous iron; Fe3 +, Ferric iron; FPN1, Ferroportin; GPx4, Glutathione peroxidase 4; GSH, Glutathione (reduced glutathione form); GS-SG, Glutathione disulfide (oxidized glutathione form); Keap1, Kelch-like ECH-associated protein 1, LOX, Lipoxygenase; NCOA4, Nuclear receptor co-activator 4; NFE2L2, nuclear factor E2 related factor 2 encoding for Nrf2; PL-PUFA(PE)-OH, Polyunsaturated-fatty-acids (phosphatidylethanolamine)-reduced; PL-PUFA(PE)-OOH, Polyunsaturated-fatty-acid-containing-phospholipid hydroperoxides; ROS, Reactive oxygen species; RSL3, (1S,3R)-methyl-2-(2-chloroacetyl)-2,3,4,9-tetrahydro-1-[4-(methoxycarbonyl)phenyl]-1H-pyrido [3,4-b]indole-3-carboxylic acid; RTAs, Radical-trapping antioxidants; Se, Selenocysteine; STEAP3, Six-Transmembrane Epithelial Antigen Of Prostate 3; xCT subunit of system xc–, Glutamate/cystine antiporter system; TfR1, Transferrin 1 receptor; Vit E, Vitamin E; γ-GCS, Gamma-glutamylcysteine synthetase. This figure was created using Biorender.
